MNXR129882: reaction in the MetaNetX namespace

Reaction: SSKQ-N-(2,4-dinitrophenyl)ethylenediamine (MNXM162280) + 2-Aminobenzoyl-KPR (MNXM164111) = 2-Aminobenzoyl-KPRSSKQ-N-(2,4-dinitrophenyl)ethylenediamine (MNXM165789) + H2O (WATER)
Not balanced or not checked.
Compounds:
- SSKQ-N-(2,4-dinitrophenyl)ethylenediamine (MNXM162280; sabiorkM:25604)
- 2-Aminobenzoyl-KPR (MNXM164111; sabiorkM:25690)
- 2-Aminobenzoyl-KPRSSKQ-N-(2,4-dinitrophenyl)ethylenediamine (MNXM165789; sabiorkM:25607)
- H2O (WATER; mnx:WATER), H2O, charge 0, SMILES [H]O[H]
EC numbers: 3.4.21

The same reaction in each source database:
- SABIO-RK 10616: H2O + 2-Aminobenzoyl-KPRSSKQ-N-(2,4-dinitrophenyl)ethylenediamine = SSKQ-N-(2,4-dinitrophenyl)ethylenediamine + 2-Aminobenzoyl-KPR
